GPX4: pathway-derived functional interactions
Reactome functional interaction network. Organism: Homo sapiens.

GPX4 is acted on by [expression control] CEBPA, CREM, TAF1, TFAP2A.